Pathway figure: Vanadium-protein complex inhibits human adipocyte differentiation through the activation of Beta-catenin and LKB1/AMPK signaling pathway
Paper: Vanadium-protein complex inhibits human adipocyte differentiation through the activation of β-catenin and LKB1/AMPK signaling pathway. Shuang Zhang, et al. PLoS One. 2020;15(9):e0239547. PMC7514027, F6
Automatic matches of the figure's words to Homo sapiens gene names (unchecked): CTNNB1, EPO, FAS

Caption: Black arrow proposed pathway, red arrow indicated the effects, T inhibition.
